Reaction: 2 S-Adenosyl-L-methionine + Cobalt-dihydro-precorrin 6 <-> CO2 + 2 S-Adenosyl-L-homocysteine + Cobalt-precorrin 8 (SABIO-RK)